NDUFB3: pathway-derived functional interactions
Reactome functional interaction network. Organism: Homo sapiens.

- NDUFB3 is acted on by [activation] COQ10A, COQ10B, DMAC1, DMAC2, LYRM2, NDUFAF8, PYURF.
- NDUFB3 is functionally linked, without direction, to [same complex, shared input] ACAD9, COA1, ECSIT, MT-ND1, MT-ND2, MT-ND3, MT-ND4, MT-ND5, MT-ND6, NDUFA12, NDUFA9, NDUFAF1, NDUFAF2, NDUFAF3, NDUFAF4, NDUFAF5, NDUFAF6, NDUFAF7, NDUFB6, NDUFS1, NDUFS2, NDUFS3, NDUFS4, NDUFS5, NDUFS6, NDUFS7, NDUFS8, NDUFV1, NDUFV2, NDUFV3, TIMMDC1, TMEM126B, TMEM186.
- NDUFB3 is functionally linked, without direction, to [same complex] NDUFA1, NDUFA10, NDUFA11, NDUFA13, NDUFA2, NDUFA3, NDUFA5, NDUFA6, NDUFA7, NDUFA8, NDUFAB1, NDUFB1, NDUFB10, NDUFB11, NDUFB2, NDUFB4, NDUFB5, NDUFB7, NDUFB8, NDUFB9, NDUFC1, NDUFC2.